Chemical structure of the oral senolytic drug series Nutlin and delivery pathway of N201-gal to retinal pigment epithelial (RPE) cells
A Self-Assembling Senolytic Prodrug with Enhanced Bioavailability and Selective Activation for Targeting Senescent Retinal Pigment Epithelium. Haewon Ok, et al. Biomater Res. 2025 Oct 01;29(NA). PMC12484856, F1

(A) Chemical structure of the oral senolytic drug series Nutlin and delivery pathway of N201-gal to retinal pigment epithelial (RPE) cells. (B) Senolytic therapy in the RPE cell line to eliminate senescent cells (SnCs). (C) Mechanism by which N201-gal induces cell death in the senescent RPE cell line

Possible Homo sapiens genes, matched automatically to the figure's text: RPE, MDM2, GAL
Possible Mus musculus genes, matched automatically to the figure's text: oh, Rpe, Mdm2, Gal
